L-nicotianamine biosynthesis

Organism: Arabidopsis thaliana
Source: AraCyc PMN 17

Steps:
1. S-adenosyl-L-methionine => 3 H+ + L-nicotianamine + 3 S-methyl-5'-thioadenosine (EC 2.5.1.43; 2.5.1.43-RXN)
   enzyme: nicotianamine synthase, encoded by AT1G56430; evidence: PMID 19304929. Note: The NAS4 enzyme has sequence similarity to three other nicotianamine synthases found in Arabidopsis [PMID 19304929]. Though its enzyme activity has not yet been characterized in vivo, a quadruple mutant analysis indicates that this enzyme does participate in nicotianamine biosynthesis [PMID 19304929].
   enzyme: nicotianamine synthase, encoded by AT5G56080, AT5G04950, AT4G26483, AT1G09240

Genes (5): NAS4, NAS2, NAS1, AT4G26483, NAS3

Identifier: PWY-5957
Pathway class: Other Amino Acid Biosynthesis; Secondary Metabolite Biosynthesis
References: PMID 14690510, 12782722, 10069850

Summary:
Supporting evidence for this pathway in Arabidopsis thaliana col: This pathway is on the list of Ubiquitous Plant Pathways (UPP) that was generated for the COMET project, which includes pathways that are thought to be present in all or most land plants. All UPP pathways are automatically imported into databases regardless of Pathologic predictions. Summary from MetaCyc: L-nicotianamine is an unusual amino acid that is ubiquitous throughout the plant kingdom. It is a chelator of several divalent transition metals. Several studies have shown that L-nicotianamine is involved in long distance transport of metal ions such as iron and manganese, and that it is directly associated with the regulation of metal transfer within cells [PMID 12782722] and the maintenance of Fe homeostasis. L-nicotianamine, which is present in all plant organs, is not secreted and is only involved in iron-trafficking internally [PMID 10069850]. Studies with transgenic Nicotiana tabacum plants have shown that L-nicotianamine deficiency interferes with normal flower morphogenesis [PMID 12782722].
